CYTH2: innate immunity interactions
Curated in InnateDB. Organism: Homo sapiens.

ITGB2 interacts with CYTH2 (physical association). two hybrid, PMID 8706128